ATP + dADP = ADP + dATP ( Purine nucleotides and Nucleosides metabolism )

Organism: Homo sapiens
Source: INOH (Pathway Commons 12) MI0030834

Steps:

Reaction 1: Phosphorylation
Inputs: ATP + dADP
Outputs: dATP + ADP
Reversible.
Compartment: cell
Catalyst: NME7 | NME5 | NME2 | NME3 | NME6 | NME4 | NME1

Participating genes (7): NME1, NME2, NME3, NME4, NME5, NME6, NME7